Organism: Rattus norvegicus
EC: 1.1.1.2
Specific function: Can reduce the dialdehyde protein-binding form of aflatoxin B1 (AFB1) to the non-binding AFB1 dialcohol. Probably involved in protection of liver against the toxic and carcinogenic effects of AFB1, a potent hepatocarcinogen.
Domains: Aldo_ket_red (PF00248)

## Associated metabolites
Dialdehyde

## Pathways
Metabolism of xenobiotics by cytochrome P450 (map00980)

## Gene Ontology
Biological process: aflatoxin catabolic process; aflatoxin metabolic process
Cellular component: cytosol
Molecular function: aldo-keto reductase (NADP) activity; identical protein binding; D-threo-aldose 1-dehydrogenase activity

## References
PMID 15489334, PMID 12071861, PMID 10383892, PMID 22673903, PMID 8234296, PMID 12727802, PMID 8395332, PMID 11839745

Protein: Aflatoxin B1 aldehyde reductase member 3 (gene AKR7A3, UniProt P38918, HMDBP13351); also called AFB1-AR, Aflatoxin B1 aldehyde reductase member 1, rAFAR1